# Chorismate synthase (gene AROC, UniProt Q9ZLH1, HMDBP12903); also called CS, 5-enolpyruvylshikimate-3-phosphate phospholyase

Organism: Helicobacter pylori J99
EC: 4.2.3.5
Specific function: Catalyzes the anti-1,4-elimination of the C-3 phosphate and the C-6 proR hydrogen from 5-enolpyruvylshikimate-3-phosphate (EPSP) to yield chorismate, which is the branch point compound that serves as the starting substrate for the three terminal pathways of aromatic amino acid biosynthesis. This reaction introduces a second double bond into the aromatic ring system.
Domains: Chorismate_synt (PF01264)

## Associated metabolites
D-Erythrose

## Pathways
Biosynthesis of amino acids (map01230); Biosynthesis of secondary metabolites (map01110); chorismate biosynthesis; Phenylalanine, tyrosine and tryptophan biosynthesis (map00400)

## Gene Ontology
Biological process: cellular amino acid biosynthetic process; aromatic amino acid family biosynthetic process; chorismate biosynthetic process
Molecular function: chorismate synthase activity

## References
PMID 9923682